Reactions of EC class 2.7.14 outside named pathways (BKMS-react)

- protein arginine kinase (EC 2.7.14.1): ATP + a [protein]-L-arginine = ADP + a [protein]-Nomega-phospho-L-arginine
   note: natural substrates, protein
   ids: MetaCyc RXN8J2-140; BRENDA BR51087